Ethanolamine degradation in Listeria monocytogenes serovar 1/2a (strain ATCC BAA-679 / EGD-e)

Class: Amine and polyamine degradation

Member: Ethanolamine ammonia-lyase small subunit, gene eutC (lmo1176), UniProt Q8Y7U4, EC 4.3.1.7
  ethanolamine = acetaldehyde + NH4(+) [RHEA:15313]
  Cofactors: adenosylcob(III)alamin
  Location: Bacterial microcompartment
  Function: Catalyzes the deamination of various vicinal amino-alcohols to oxo compounds. Allows this organism to utilize ethanolamine as the sole source of nitrogen and carbon in the presence of external vitamin B12.
  Evidence for the pathway: by sequence model
